Pathway figure: Posttranslational Modifications in Thyroid Cancer: Implications for Pathogenesis, Diagnosis, Classification, and Treatment
Paper: Posttranslational Modifications in Thyroid Cancer: Implications for Pathogenesis, Diagnosis, Classification, and Treatment. Jordan M. Broekhuis, et al. Cancers (Basel). 2022 Apr;14(7):1610. PMC8996999, F2
Possible Homo sapiens genes, matched automatically to the figure's text: PTEN, GSK3B, CTNNB1, PDK1, MTOR, FOXO3

Caption: The PI3K-AKT and related pathways in thyroid cancer. Extracellular signals activate receptor tyrosine kinases (RTKs), leading to the activation of RAS and PI3K. Activated PI3K catalyzes the conversion of phosphatidylinositol (4,5)-bisphosphate (PIP2) to phosphatidylinositol (3,4,5)-trisphosphate (PIP3). PIP3 activates 3-phosphoinositide-dependent protein kinase 1 (PDK1; also known as PDPK1), which consequently associates with AKT and leads to phosphorylation (P) and the activation of AKT by PDK1. Phosphorylated AKT enters the nucleus, where it induces tumor-promoting genes. In the cytoplasm, phospho-AKT also activates other signaling molecules or pathways, including the mTOR pathway, which has an important role in tumorigenesis. Phospho-AKT can also directly phosphorylate glycogen synthase kinase 3β (GSK3β), relieving the GSK3β-mediated suppression of β-catenin. Consequently, β-catenin can enter the nucleus, where it promotes the expression of tumor-promoting genes. In the nucleus, phospho-AKT can phosphorylate forkhead box O3 (FOXO3) on its AKT-specific motif. This phosphorylated FOXO3 is translocated out of the nucleus to the cytoplasm, where it binds 14-3-3 proteins to be sequestered in the cytoplasm, thus terminating the pro-apoptotic activities of the FOXO3 pathway. The downward arrow for the FOXO activities in the nucleus in the figure indicates this negative effect of AKT on pro-apoptotic genes in the FOXO pathway, which would otherwise be upregulated by the FOXO3 pathway. The major negative regulatory mechanism of the PI3K–AKT pathway is PTEN, which is a phosphatase that converts PIP3 to PIP2, thus terminating the activation of the pathway. The inset shows the self-enhancement mechanism of PI3K–AKT signaling, resulting in a loss of termination of the signaling. Figure reprinted from Ref. [], by permission.
